MNXR184011: reaction in the MetaNetX namespace

Reaction: 5 malonyl-CoA (MNXM1106093) + Acyl-CoA (MNXM729261) + 22 NADPH (MNXM738702) = 10 CO2 (MNXM13) + 22 NADP(+) (MNXM5) + 10 CoA (MNXM727276) + CPD-18696 (MNXM744393) + 11 H2O (WATER)
Not balanced or not checked.
Compounds:
- malonyl-CoA (MNXM1106093; chebi:57384), C24H33N7O19P3S, charge -5, SMILES CC(C)(COP(=O)([O-])OP(=O)([O-])OC[C@H]1O[C@@H](N2C=NC3=C2N=CN=C3N)[C@H](O)[C@@H]1OP(=O)([O-])[O-])[C@@H](O)C(=O)NCCC(=O)NCCSC(=O)CC(=O)[O-]
- Acyl-CoA (MNXM729261; seedM:cpd11611), C22H31N7O17P3S*, charge -4, SMILES [*]C(=O)SCCNC(=O)CCNC(=O)[C@H](O)C(C)(C)COP(=O)([O-])OP(=O)([O-])OC[C@H]1O[C@@H](N2C=NC3=C(N)N=CN=C32)[C@H](O)[C@@H]1OP(=O)([O-])[O-]
- NADPH (MNXM738702; chebi:57783), C21H26N7O17P3, charge -4, SMILES NC(=O)C1=CN([C@@H]2O[C@H](COP(=O)([O-])OP(=O)([O-])OC[C@H]3O[C@@H](N4C=NC5=C4N=CN=C5N)[C@H](OP(=O)([O-])[O-])[C@@H]3O)[C@@H](O)[C@H]2O)C=CC1
- CO2 (MNXM13; chebi:16526), CO2, charge 0, SMILES O=C=O
- NADP(+) (MNXM5; chebi:58349), C21H25N7O17P3, charge -3, SMILES NC(=O)C1=CC=C[N+]([C@@H]2O[C@H](COP(=O)([O-])OP(=O)([O-])OC[C@H]3O[C@@H](N4C=NC5=C4N=CN=C5N)[C@H](OP(=O)([O-])[O-])[C@@H]3O)[C@@H](O)[C@H]2O)=C1
- CoA (MNXM727276; chebi:57287), C21H32N7O16P3S, charge -4, SMILES CC(C)(COP(=O)([O-])OP(=O)([O-])OC[C@H]1O[C@@H](N2C=NC3=C2N=CN=C3N)[C@H](O)[C@@H]1OP(=O)([O-])[O-])[C@@H](O)C(=O)NCCC(=O)NCCS
- CPD-18696 (MNXM744393; seedM:cpd37255), C51H91N7O16P3S*, charge -4, SMILES [*]CCCCC[C@H](C)CCC[C@H](C)CCC[C@H](C)CCC[C@H](C)CCC[C@H](C)CCCSCCNC(=O)CCNC(=O)[C@H](O)C(C)(C)COP(=O)([O-])OP(=O)([O-])OC[C@H]1O[C@@H](N2C=NC3=C(N)N=CN=C32)[C@H](O)[C@@H]1OP(=O)([O-])[O-]
- H2O (WATER; mnx:WATER), H2O, charge 0, SMILES [H]O[H]
EC numbers: 2.3.1.cw

The same reaction in each source database:
- ModelSEED rxn41366: 22 NADPH + 32 H+ + 5 Malonyl-CoA + Acyl-CoA = 11 H2O + 22 NADP + 10 CoA + 10 CO2 + CPD-18696
